MNXR160979: Phospholipase A2 (18:2(9Z,12Z)/20:5(5Z,8Z,11Z,14Z,17Z)) (phosphatidylethanolamine)

Reaction: 1-18:2(9Z,12Z)-2-lysophosphatidylethanolamine (MNXM1091656) + (5Z,8Z,11Z,14Z,17Z)-eicosapentaenoate (MNXM727959) = Phosphatidylethanolamine(18:2(9Z,12Z)/20:5(5Z,8Z,11Z,14Z,17Z)) (MNXM1093896) + H2O (WATER)
Not balanced or not checked.
Compounds:
- 1-18:2(9Z,12Z)-2-lysophosphatidylethanolamine (MNXM1091656; biggM:1agpe182)
- (5Z,8Z,11Z,14Z,17Z)-eicosapentaenoate (MNXM727959; chebi:58562), C20H29O2, charge -1, SMILES CC/C=C\C/C=C\C/C=C\C/C=C\C/C=C\CCCC(=O)[O-]
- Phosphatidylethanolamine(18:2(9Z,12Z)/20:5(5Z,8Z,11Z,14Z,17Z)) (MNXM1093896; biggM:pe182n6205n3)
- H2O (WATER; mnx:WATER), H2O, charge 0, SMILES [H]O[H]

The same reaction in each source database:
- BiGG PLA2PE_LNA_EPA_c (Phospholipase A2 (18:2(9Z,12Z)/20:5(5Z,8Z,11Z,14Z,17Z)) (phosphatidylethanolamine)): H+ + Timnodonic acid C20:5, n-3 + 1-18:2(9Z,12Z)-2-lysophosphatidylethanolamine = H2O H2O + Phosphatidylethanolamine(18:2(9Z,12Z)/20:5(5Z,8Z,11Z,14Z,17Z))
